Glycerophospholipid metabolism in Chlamydia pneumoniae (Chlamydophila pneumoniae)

Class: Membrane lipid metabolism

Member: Glycerol-3-phosphate dehydrogenase [NAD(P)+], gene gpsA (CPn_0855), UniProt Q9Z751, EC 1.1.1.94
  dihydroxyacetone phosphate + NADH + H(+) => sn-glycerol 3-phosphate + NAD(+) [RHEA:11092]
  dihydroxyacetone phosphate + NADPH + H(+) => sn-glycerol 3-phosphate + NADP(+) [RHEA:11096]
  Location: Cytoplasm
  Function: Catalyzes the reduction of the glycolytic intermediate dihydroxyacetone phosphate (DHAP) to sn-glycerol 3-phosphate (G3P), the key precursor for phospholipid synthesis.
  Evidence for the pathway: by sequence model
